Operon: rtcR
Species: Escherichia coli K-12 MG1655
Database: RegulonDB 14.5
Location: 3558268-3559866, forward strand
Promoter sequences: the transcription start is the capital letter

Genes in order:
1. rtcR (b3422): DNA-binding transcriptional activator RtcR

Transcription units:
- rtcR, from promoter rtcRp (sigma54). Weak evidence, PMID 9738023.
